MNXR116208: cyclohex-1-ene-1-carbonyl-CoA dehydrogenase

Reaction: cyclohexa-1,5-diene-1-carbonyl-CoA + a reduced electron-transfer flavoprotein = cyclohex-1-ene-1-carbonyl-CoA + an oxidized electron-transfer flavoprotein
Not balanced or not checked.
EC numbers: 1.3.8.10 (cyclohex-1-ene-1-carbonyl-CoA dehydrogenase)

The same reaction in each source database:
- MetaCyc R265-RXN: cyclohex-1-ene-1-carbonyl-CoA + an oxidized electron-transfer flavoprotein + H+ <=> cyclohex-1,5-diene-1-carbonyl-CoA + a reduced electron-transfer flavoprotein
- ModelSEED rxn45524: H+ + Cyclohex-1-ene-1-carboxyl-CoA + ETF-Oxidized = Cyclohexa-1,5-dienecarbonyl-CoA + ETF-Reduced
